Secondary metabolite biosynthesis in Pastinaca sativa (Wild parsnip) (Anethum pastinaca)

Class: Secondary metabolite biosynthesis

Member: Psoralen synthase, gene CYP71AJ3, UniProt C0SJS2, EC 1.14.14.141
  (7S)-marmesin + reduced [NADPH--hemoprotein reductase] + O2 = psoralen + acetone + oxidized [NADPH--hemoprotein reductase] + 2 H2O + H(+) [RHEA:19281] PMID:19098286
  Cofactors: heme
  Location: Microsome membrane; Single-pass membrane protein
  Evidence for the pathway: curator inference (PMID:29971079)
Member: Angelicin synthase, gene CYP71AJ4, UniProt C0SJS3, EC 1.14.14.148
  (S)-columbianetin + reduced [NADPH--hemoprotein reductase] + O2 = angelicin + acetone + oxidized [NADPH--hemoprotein reductase] + 2 H2O + H(+) [RHEA:27481] PMID:19098286
  Cofactors: heme
  Regulation: Not inhibited by (+)-marmesin, psoralen, 5- or 8-methoxypsoralen and angelicin.
  Location: Microsome membrane; Single-pass membrane protein
  Function: Involved in the biosynthesis of coumarins and furanocoumarins (FCs), natural products required for defense responses against attacks by predators with potential medical and agroindustrial usages such as anticoagulant, rodenticide and artificial vanilla substitutes (PubMed:29971079). Involved in angular furanocumarin biosynthesis. Converts (+)-columbianetin to angelicin (PubMed:19098286). Produces also some hydroxycolumbianetin as a by-product (PubMed:19098286). No activity with demethylsuberosin, (+)-marmesin, 5-hydroxymarmesin, psoralen, bergaptol, xanthotoxol, bergapten, xanthotoxin, isopimpinellin, cinnamic acid, 4-coumaric acid, 2-coumaric acid, ferulic acid, coumarin, herniarin, scopoletin, or umbelliferone (PubMed:19098286). The reaction mechanism is initiated by the abstraction of syn-C-3'-hydrogen (PubMed:19098286).
  Evidence for the pathway: curator inference (PMID:29971079)
Member: 6,7,8-trihydroxycoumarin synthase, gene CYP71AZ3, UniProt A0A2Z5D850, EC 1.14.14.-
  Cofactors: heme
  Location: Microsome membrane; Single-pass membrane protein
  Function: Involved in the biosynthesis of coumarins and furanocoumarins (FCs), natural products required for defense responses against attacks by predators with potential medical and agroindustrial usages such as anticoagulant, rodenticide and artificial vanilla substitutes (PubMed:29971079). Able to catalyze the hydroxylation of esculetin to produce 6,7,8-trihydroxycoumarin (PubMed:29971079).
  Evidence for the pathway: experimental (PMID:29971079)
Member: Xanthotoxol synthase, gene CYP71AZ4, UniProt A0A2Z5D854, EC 1.14.14.-
  psoralen + reduced [NADPH--hemoprotein reductase] + O2 => xanthotoxol + oxidized [NADPH--hemoprotein reductase] + H2O + H(+) [RHEA:68548] PMID:29971079
  6-methoxycoumarin + reduced [NADPH--hemoprotein reductase] + O2 => scopoletin + oxidized [NADPH--hemoprotein reductase] + H2O + H(+) [RHEA:68564] PMID:29971079
  Cofactors: heme
  Location: Microsome membrane; Single-pass membrane protein
  Evidence for the pathway: experimental (PMID:29971079)
Member: 5-OH-xanthotoxin synthase, gene CYP71AZ6, UniProt A0A2Z5D852, EC 1.14.14.-
  xanthotoxin + reduced [NADPH--hemoprotein reductase] + O2 => 5-hydroxyxanthotoxin + oxidized [NADPH--hemoprotein reductase] + H2O + 2 H(+) [RHEA:58064] PMID:29971079
  Cofactors: heme
  Location: Microsome membrane; Single-pass membrane protein
  Evidence for the pathway: experimental (PMID:29971079)
